Organism: Lactobacillus delbrueckii subsp. bulgaricus ATCC BAA-365
Source: RegPrecise 3
Regulator type: Transcription factor
Regulation mode: repressor
Size: 8 genes in 3 operons
Method: comparative genomics reconstruction; positions are relative to the first gene's start codon

Regulated operons:
- nrdJ-cbrX-cbrT-pduO. Sites: ACACAGTTTCTCGTGT at -138 (score 3.7); ACACTACATCTTGTGT at -107 (score 5.4). Genes: nrdJ (LBUL_0079): Ribonucleotide reductase of class II (coenzyme B12-dependent) (EC 1.17.4.1); cbrX (LBUL_0080): Additional lipoprotein component of predicted cobalamin ECF transporter; cbrT (LBUL_0081): Substrate-specific component CbrT of predicted cobalamin ECF transporter; pduO (LBUL_0082): Cob(I)alamin adenosyltransferase PduO (EC 2.5.1.17).
- nrdD-nrdG. Sites: CCACAATATCTGGTAT at -173 (score 5.3); AAACAAGATGTAGTGG at -131 (score 4.6). Genes: nrdD (LBUL_0185): Ribonucleotide reductase of class III (anaerobic), large subunit (EC 1.17.4.2); nrdG (LBUL_0186): Ribonucleotide reductase of class III (anaerobic), activating protein (EC 1.97.1.4).
- dgk1-dgk2. Sites: GCACTATATCTTGCAA at -64 (score 4.2); AACGTAGATCTAGTAT at -34 (score 3.6). Genes: dgk1 (LBUL_2017): Deoxyadenosine kinase (EC 2.7.1.76) / Deoxyguanosine kinase (EC 2.7.1.113); dgk2 (LBUL_2018): Deoxyadenosine kinase (EC 2.7.1.76) / Deoxyguanosine kinase (EC 2.7.1.113).

Regulon: NrdR regulon
Biological process: Deoxyribonucleotide biosynthesis
Effector: Deoxyribonucleotides
Regulator family: NrdR
Regulator locus tag: LBUL_1404
Regulog: NrdR - Lactobacillaceae
